MNXR159916: O-antigen group O:38 polymerase yielding a short O antigen length (15 repeat units)

Reaction: Periplasmic O antigen group O:38 polysaccharide with a short chain length (15 repeat units) (MNXM1092323) + 4 undecaprenyl diphosphate (MNXM1364680) = 5 Periplasmic O antigen group O:38 repeat unit on undecaprenyl diphosphate carrier (MNXM1094364)
Not balanced or not checked.

The same reaction in each source database:
- BiGG OA38PST (O-antigen group O:38 polymerase yielding a short O antigen length (15 repeat units)): 4 Undecaprenyl diphosphate + Periplasmic O antigen group O:38 polysaccharide with a short chain length (15 repeat units) = 5 Periplasmic O antigen group O:38 repeat unit on undecaprenyl diphosphate carrier
